Pathway figure: TLR signaling pathway
Paper: Targeting pattern recognition receptors for cancer therapy: Mechanisms and strategies. Dengjie Ouyang, et al. Acta Pharm Sin B. 2025 Nov;15(11). PMC12648050, F2
Text mining of the figure suggests these Homo sapiens genes: TIRAP, TLR1, TLR2, MYD88, TLR5, TLR4, TLR3, TLR6, TRAF6, TRAF3, TLR7, TLR9

Caption: TLR signaling pathway. TLRs recognize PAMPs and recruit MYD88 and TRAF6, leading to the polyubiquitination of IRAK1 and activation of the IKK complex. This results in the degradation of IκBα, allowing NF-κB to translocate into the nucleus. Concurrently, the MAPK pathway is activated, promoting the release of cytokines and the induction of inflammatory responses. TLR, toll-like receptor; PAMP, pathogen-associated molecular pattern; TIRAP, Toll/IL-1 receptor domain-containing adapter protein; MYD88, myeloid differentiation primary response-88; TRAF, tumor necrosis factor receptor-associated factor; TRIF, TIRAP-inducing interferon-β; TRAM, TRIF-related adaptor molecule; IRAK, interleukin-1 receptor-associated kinase; IκB, inhibitor of NF-κB; IKK, IκB kinase; MAPK, mitogen-activated protein kinase; TBK1, TANK-binding kinase 1; NF-κB, nuclear factor-κB; AP-1, activator protein-1; IRF, interferon regulatory factor
